Intrinsic and extrinsic pathways of apoptosis
Harnessing the cell death pathway for targeted cancer treatment. Christina K Speirs, et al. Am J Cancer Res. 2011;1(1):43-61. PMC3180107, F1

The intrinsic and extrinsic pathways of apoptosis. The extrinsic pathway is highlighted in blue and the intrinsic pathway is highlighted in green. Synthetic inhibitors are highlighted in yellow. Abbreviations: Apaf-1, apoptotic protease activating factor 1; Casp, caspase; BAK, BCL-2 homologous antagonist/killer; BAX, BCL-2-associated X protein; BCL-2, B-cell leukemia/lymphoma 2; BCL-XL, B-cell leukemia/lymphoma XL; CytC, cytochrome C; DIABLO, direct IAP binding protein with low PI; FADD, Fas-associated protein with death domain; FLIP, FLICE-like inhibitory protein; TNFa, tumor necrosis factor a; TRAIL-RI, TNF-related apoptosis-inducing ligand receptor 1; TRAIL-R2, TNF-related apoptosis-inducing ligand receptor 1; SMAC, second mitochondria-derived activator of caspases; XIAP, X-linked inhibitor of apoptosis protein.

Possible Homo sapiens genes, matched automatically to the figure's text: FADD, CASP3, CASP9
